Physostigmine
Rattus norvegicus, Comparative Toxicogenomics Database, MeSH D010830

Physostigmine results in increased expression of protein:
- Chat, Slc18a3 (PMID 22640809)
- Ache (PMID 15586889)

Physostigmine affects the expression of mRNA:
- Ache (PMID 19283689)
- Hmox1 (PMID 22954530)

Physostigmine results in decreased activity of protein:
- Ache (PMID 11740913)
- Bche (PMID 19283689)

Physostigmine results in increased secretion of protein modified form:
- App (PMID 7605915)

Physostigmine results in decreased expression of protein:
- Chat (PMID 22640809)

Interactions in context:
- asoxime chloride affects the reaction [Physostigmine results in decreased activity of ACHE protein] (PMID 30176331)
- asoxime chloride promotes the reaction [Physostigmine inhibits the reaction [Soman results in decreased activity of ACHE protein]] (PMID 30682440)
- Physostigmine affects the expression of and affects the activity of ACHE protein (PMID 19283689)
- Physostigmine affects the reaction [Sarin affects the expression of ACHE mRNA] (PMID 19283689)
- Physostigmine affects the reaction [Sarin affects the expression of and affects the activity of ACHE protein] (PMID 19283689)
- Physostigmine inhibits the reaction [Soman results in decreased activity of ACHE protein] (PMID 22310180, 30682440)
- Physostigmine inhibits the reaction [Sarin results in decreased activity of BCHE protein] (PMID 19283689)
- Physostigmine inhibits the reaction [Scopolamine promotes the reaction [SK&F 82958 results in increased expression of FOS mRNA]] (PMID 11337201)
- Physostigmine inhibits the reaction [SK&F 82958 results in increased expression of FOS mRNA] (PMID 11337201)
- [1-((4-fluorobenzoylamino)ethyl)-4-(7-methoxy-1-naphthyl)piperazine hydrochloride binds to and results in increased activity of HTR1A protein] which results in decreased susceptibility to Physostigmine (PMID 8539317)
- [8-Hydroxy-2-(di-n-propylamino)tetralin binds to and results in increased activity of HTR1A protein] which results in decreased susceptibility to Physostigmine (PMID 8539317)
- tertatolol inhibits the reaction [[1-((4-fluorobenzoylamino)ethyl)-4-(7-methoxy-1-naphthyl)piperazine hydrochloride binds to and results in increased activity of HTR1A protein] which results in decreased susceptibility to Physostigmine] (PMID 8539317)
- tertatolol inhibits the reaction [[8-Hydroxy-2-(di-n-propylamino)tetralin binds to and results in increased activity of HTR1A protein] which results in decreased susceptibility to Physostigmine] (PMID 8539317)
- Physostigmine inhibits the reaction [Scopolamine promotes the reaction [SK&F 82958 results in increased expression of JUN mRNA]] (PMID 11337201)
- Physostigmine inhibits the reaction [SK&F 82958 results in increased expression of JUN mRNA] (PMID 11337201)

Effects on cell and tissue processes:
- Physostigmine results in increased cell population proliferation, in Breast (PMID 11401758)
- Physostigmine results in decreased cholinesterase activity, in Pancreatic Stellate Cells, Cells, Cultured (PMID 30243730)
- Physostigmine affects excitatory postsynaptic potential, in Mesencephalon (PMID 18678620)
- Physostigmine results in increased excitatory postsynaptic potential, in Somatosensory Cortex, Pyramidal Cells (PMID 8385746)
- Physostigmine inhibits the reaction [Soman results in increased negative regulation of neuromuscular synaptic transmission], in Diaphragm, Neuromuscular Junction (PMID 30682440)
- Physostigmine results in increased negative regulation of neuromuscular synaptic transmission, in Diaphragm, Neuromuscular Junction (PMID 30682440)
- Physostigmine affects the reaction [Nitric Oxide affects regulation of blood pressure], in Blood Vessels (PMID 9112085)
- Physostigmine results in increased regulation of blood pressure, in Blood Vessels (PMID 9112085)
- Physostigmine results in increased regulation of blood pressure, in Arteries (PMID 17440222)
- Physostigmine affects regulation of nervous system process, in Entorhinal Cortex (PMID 3653311)
- [Memantine co-treated with Physostigmine] results in decreased response to toxic substance, in Body Regions (PMID 30682440)
- [[Memantine co-treated with Physostigmine] results in decreased response to toxic substance] which results in decreased susceptibility to Soman, in Body Regions (PMID 30682440)
- Physostigmine results in decreased response to toxic substance, in Body Regions (PMID 30682440)
- [Physostigmine results in decreased response to toxic substance] which results in decreased susceptibility to Soman, in Body Regions (PMID 30682440)
- [Memantine co-treated with Physostigmine] results in increased response to xenobiotic stimulus, in Body Regions (PMID 30682440)
- [[Memantine co-treated with Physostigmine] results in increased response to xenobiotic stimulus] results in increased susceptibility to [Atropine co-treated with asoxime chloride], in Body Regions (PMID 30682440)
- [[Memantine co-treated with Physostigmine] results in increased response to xenobiotic stimulus] which results in increased susceptibility to asoxime chloride, in Body Regions (PMID 30682440)
- [[Memantine co-treated with Physostigmine] results in increased response to xenobiotic stimulus] which results in increased susceptibility to Atropine, in Body Regions (PMID 30682440)
- Physostigmine affects response to xenobiotic stimulus, in Body Regions (PMID 30682440)
- [Physostigmine affects response to xenobiotic stimulus] affects the susceptibility to [Atropine co-treated with asoxime chloride], in Body Regions (PMID 30682440)
- [Physostigmine affects response to xenobiotic stimulus] which results in increased susceptibility to Atropine, in Body Regions (PMID 30682440)
- [Physostigmine co-treated with Pyridostigmine Bromide] results in increased response to xenobiotic stimulus, in Body Regions (PMID 30682440)
- [[Physostigmine co-treated with Pyridostigmine Bromide] results in increased response to xenobiotic stimulus] which results in increased susceptibility to asoxime chloride, in Body Regions (PMID 30682440)
- [[Physostigmine co-treated with Pyridostigmine Bromide] results in increased response to xenobiotic stimulus] which results in increased susceptibility to Atropine, in Body Regions (PMID 30682440)
